Relations of Homo sapiens SLC27A5 in Recon X, through Pathway Commons
Pathway Commons derived these pairs by rule from the database's reactions. Any PMIDs belong to those reactions, and may not test the pair.

SLC27A5 catalyses a step that follows the step catalysed by AACS [PMID 12623130, 16357361, 16868315, 17495600, 17901542]; AANAT [PMID 8661026, 10479480, 10722724, 10749848, 11980911, 13084583 and 4 more]; ACAA1 [PMID 6639941, 8584017]; ACAA2 [PMID 6639941, 8584017]; ACAT1 [PMID 6639941, 8584017, 17371050]; ACAT2 [PMID 6639941, 7911016, 8584017, 9380443, 10479480, 10749848 and 6 more]; ACOT12 [PMID 6109001, 10479480, 10749848, 11696000, 11980911, 15638818 and 17 more]; ACOT6 [PMID 9153233, 10092594, 10479480, 10578051, 10817395, 10944470 and 11 more]; ACP2 [PMID 3741411, 6884990, 10884298, 12239217, 12543708, 15026425 and 4 more]; ACP3 [PMID 3741411, 6884990, 10884298, 12239217, 12543708, 15026425 and 4 more]; ACP5 [PMID 3741411, 6884990, 10884298, 12239217, 12543708, 15026425 and 4 more]; ACP6 [PMID 3741411, 6884990, 10884298, 12239217, 12543708, 15026425 and 4 more]; ACSL1 [PMID 6639941, 9784915, 10479480, 12856180, 15292367, 15522816 and 4 more]; ACSL3 [PMID 6639941, 9784915, 10479480, 12856180, 15292367, 15522816 and 4 more]; ACSL4 [PMID 6639941, 9784915, 10479480, 12856180, 15292367, 15522816 and 4 more]; ACSL5 [PMID 6639941, 9784915, 10479480, 15060085]; AGPAT1 [PMID 838734, 9212163, 9461603, 10479480, 10749848, 11980911 and 13 more]; AGPAT2 [PMID 9212163, 9461603, 10479480, 10749848, 11980911, 15367102 and 12 more]; AGPAT4 [PMID 9212163, 9461603, 10479480, 10749848, 11980911, 15367102 and 12 more]; AGPAT5 [PMID 9212163, 9461603, 10479480, 10749848, 11980911, 15367102 and 13 more]; ALDH1A3 [PMID 6884990, 12810727, 16357361, 16868315, 17495600, 17901542]; ALDH3A1 [PMID 6884990, 12810727, 16357361, 16868315, 17495600, 17901542]; ALDH3B1 [PMID 6884990, 12810727, 16357361, 16868315, 17495600, 17901542]; ALDH3B2 [PMID 6884990, 12810727, 16357361, 16868315, 17495600, 17901542]; ALPG [PMID 3741411, 6884990, 10884298, 12239217, 12543708, 15026425 and 4 more].
SLC27A5 catalyses a step that follows the step catalysed by ALPI [PMID 3741411, 6884990, 10884298, 12239217, 12543708, 15026425 and 4 more]; ALPL [PMID 3741411, 6884990, 10884298, 12239217, 12543708, 15026425 and 4 more]; ALPP [PMID 3741411, 6884990, 10884298, 12239217, 12543708, 15026425 and 4 more]; AMT [PMID 10676873, 15355973]; ATP1A1 [PMID 8833915, 9159180, 10456317, 10479480, 12856180, 15522816]; ATP1A2 [PMID 8833915, 9159180, 10456317, 10479480, 12856180, 15522816]; ATP1A3 [PMID 8833915, 9159180, 10456317, 10479480, 12856180, 15522816]; ATP1A4 [PMID 8833915, 9159180, 10456317, 10479480, 12856180, 15522816]; ATP1B1 [PMID 8833915, 9159180, 10456317, 10479480, 12856180, 15522816]; ATP1B2 [PMID 8833915, 9159180, 10456317, 10479480, 12856180, 15522816]; ATP1B3 [PMID 8833915, 9159180, 10456317, 10479480, 12856180, 15522816]; ATP1B4 [PMID 8833915, 9159180, 10456317, 10479480, 12856180, 15522816]; BAAT [PMID 2037576, 8034703, 9153233, 10092594, 10479480, 10578051 and 18 more]; CFAP410 [PMID 1735445, 1988962, 2355017, 6361812, 6639941, 7892212]; CHAT [PMID 1339386, 10479480, 10749848, 10861222, 11980911, 16357361 and 3 more]; CLTRN [PMID 10479480, 12856180, 15522816, 15632147, 18195088, 18400692 and 2 more]; COASY [PMID 10479480, 10749848, 11923312, 11980911, 11994049, 14514684 and 4 more]; CPT1A [PMID 44, 1988962, 3955080, 7551818, 7977144, 8214594 and 45 more]; CPT1B [PMID 44, 1988962, 3955080, 7551818, 7977144, 8214594 and 44 more]; CPT1C [PMID 44, 1988962, 3955080, 7551818, 7977144, 8214594 and 34 more]; CPT2 [PMID 44, 1528846, 1988962, 3955080, 7551818, 7977144 and 35 more]; CRAT [PMID 3759988, 6639941, 11257506, 12526798]; CYP7A1 [PMID 6639941, 11344576, 12393855]; CYP8B1 [PMID 6639941, 11980911]; DGAT1 [PMID 9756920, 10479480, 10749848, 11481335, 11672446, 11980911 and 6 more].
SLC27A5 catalyses a step that follows the step catalysed by DGAT2 [PMID 9756920, 10479480, 10749848, 11481335, 11672446, 11980911 and 6 more]; DLD [PMID 10676873, 15355973]; ELOVL1 [PMID 6639941, 10479480, 10749848, 10970790, 11980911, 12371743 and 4 more]; ELOVL4 [PMID 10479480, 10749848, 11138005, 11980911, 15189125, 16036915 and 6 more]; ENPP1 [PMID 3741411, 6884990, 10884298, 12239217, 12543708, 15026425 and 4 more]; FASN [PMID 2669958, 7567999, 10479480, 10749848, 11756679, 11980911 and 8 more]; GCSH [PMID 10676873, 15355973]; GLDC [PMID 10676873, 15355973]; GNPAT [PMID 8186247, 9459311, 9536089, 10479480, 10553003, 10749848 and 5 more]; GNPNAT1 [PMID 10479480, 10749848, 11980911, 16357361, 16868315, 17495600 and 2 more]; GPAT4 [PMID 9212163, 9461603, 10479480, 10749848, 11980911, 15367102 and 14 more]; GPD2 [PMID 1924964, 2009071, 2884217, 7341659, 10843999, 16357361 and 3 more]; HADHB [PMID 6639941, 8584017]; HIBCH [PMID 8824301, 13457352, 16357361, 16868315, 17495600, 17901542]; HMGCR [PMID 1967820, 2991281, 6639941, 6833883, 10479480, 10698924 and 8 more]; HMGCS1 [PMID 1358203, 7913309, 10479480, 10749848, 11980911, 16357361 and 3 more]; HMGCS2 [PMID 1358203, 7893153, 16357361, 16868315, 17495600, 17901542]; IDH1 [PMID 1735445, 1988962, 2355017, 6361812, 6639941, 7892212 and 4 more]; IDH2 [PMID 1735445, 1988962, 2355017, 6361812, 6639941, 7892212 and 4 more]; LEFTY1 [PMID 438652, 6173037, 10749848, 10884298, 15026425, 16357361 and 3 more]; MARK1 [PMID 1735445, 1988962, 2355017, 6361812, 6639941, 7892212]; MOGAT1 [PMID 10479480, 10749848, 11980911, 12618427, 12824082, 14970677 and 5 more]; MOGAT2 [PMID 10479480, 10749848, 11980911, 12618427, 12824082, 14970677 and 5 more]; MYO5B [PMID 6639941, 8584017]; NME1 [PMID 1735445, 1988962, 2355017, 6361812, 6639941, 7892212].
SLC27A5 catalyses a step that follows the step catalysed by NME1-NME2 [PMID 1735445, 1988962, 2355017, 6361812, 6639941, 7892212]; NME2 [PMID 1735445, 1988962, 2355017, 6361812, 6639941, 7892212]; NME3 [PMID 1735445, 1988962, 2355017, 6361812, 6639941, 7892212]; NME4 [PMID 1735445, 1988962, 2355017, 6361812, 6639941, 7892212]; NME5 [PMID 1735445, 1988962, 2355017, 6361812, 6639941, 7892212]; NME6 [PMID 1735445, 1988962, 2355017, 6361812, 6639941, 7892212]; NME7 [PMID 1735445, 1988962, 2355017, 6361812, 6639941, 7892212]; NUDT12 [PMID 3741411, 6884990, 10884298, 12239217, 12543708, 15026425 and 4 more]; PFKL [PMID 1735445, 1988962, 2355017, 6361812, 6639941, 7892212]; PFKM [PMID 1735445, 1988962, 2355017, 6361812, 6639941, 7892212]; PFKP [PMID 1735445, 1988962, 2355017, 6361812, 6639941, 7892212]; PIGW [PMID 10479480, 10749848, 11980911, 14517336, 16357361, 16868315 and 2 more]; PKLR [PMID 1735445, 1988962, 2355017, 6361812, 6639941, 7892212]; PKM [PMID 1735445, 1988962, 2355017, 6361812, 6639941, 7892212]; PPCDC [PMID 438652, 6173037, 6639941, 10749848, 10884298, 15026425]; PYCR1 [PMID 438652, 6173037, 10749848, 10884298, 15026425, 16357361 and 3 more]; PYCR2 [PMID 438652, 6173037, 10749848, 10884298, 15026425, 16357361 and 3 more]; PYCR3 [PMID 438652, 6173037, 10749848, 10884298, 15026425, 16357361 and 3 more]; RRM1 [PMID 1324004, 2206910, 10479480, 12719981, 12856180, 14722772 and 5 more]; RRM2 [PMID 1324004, 2206910, 10479480, 12719981, 12856180, 14722772 and 5 more]; RRM2B [PMID 1324004, 2206910, 10479480, 12719981, 12856180, 14722772 and 5 more]; SAT1 [PMID 1985966, 7873553, 8360194, 10479480, 10749848, 11980911 and 6 more]; SAT2 [PMID 12803540, 16357361, 16868315, 17495600, 17901542]; SCD [PMID 8076640, 9620315, 10676873]; SCD5 [PMID 8076640, 9620315, 10676873].
SLC27A5 catalyses a step that follows the step catalysed by SLC10A2 [PMID 6469982, 7592981, 8132774, 9109432, 10479480, 12851823 and 3 more]; SLC12A1 [PMID 7629105, 8640224, 10479480, 10617769, 12657561, 12739168 and 2 more]; SLC12A3 [PMID 8528245, 8670281, 8812482, 10479480, 12739168, 12856180 and 1 more]; SLC13A1 [PMID 10479480, 10811962, 11161786, 12856180, 15522816]; SLC13A2 [PMID 8946005, 8967342, 10479480, 12177002, 12445824, 12856180 and 1 more]; SLC13A3 [PMID 10099705, 10479480, 10794676, 12856180, 15522816]; SLC13A4 [PMID 10479480, 10535998, 12856180, 15522816, 15607730]; SLC13A5 [PMID 8946005, 8967342, 10479480, 12177002, 12445824, 12856180 and 1 more]; SLC17A1 [PMID 8815811, 10479480, 12750889, 12759754, 12811560, 12856180 and 1 more]; SLC17A2 [PMID 8815811, 10479480, 12750889, 12759754, 12811560, 12856180 and 1 more]; SLC17A3 [PMID 8815811, 10479480, 12750889, 12759754, 12811560, 12856180 and 1 more]; SLC17A4 [PMID 8815811, 10479480, 12750889, 12759754, 12811560, 12856180 and 1 more]; SLC1A1 [PMID 10479480, 12856180, 14530974, 15522816]; SLC1A2 [PMID 10479480, 12856180, 14530974, 15522816]; SLC1A4 [PMID 10479480, 11824937, 12856180, 14502423, 14530974, 15522816]; SLC1A5 [PMID 10479480, 12856180, 14530974, 15522816]; SLC1A6 [PMID 10479480, 12856180, 14530974, 15522816]; SLC1A7 [PMID 10479480, 12856180, 14530974, 15522816]; SLC20A1 [PMID 8815811, 10479480, 12750889, 12759754, 12811560, 12856180 and 1 more]; SLC22A5 [PMID 10479480, 10747860, 10891391, 10930503, 11133652, 11325958 and 4 more]; SLC23A1 [PMID 10471399, 10479480, 10556483, 10556521, 10631088, 11396616 and 5 more]; SLC24A2 [PMID 9478004, 10479480, 10484410, 10662833, 11294880, 12379639 and 3 more]; SLC24A3 [PMID 9478004, 10479480, 10484410, 10662833, 11294880, 12379639 and 3 more]; SLC25A16 [PMID 14598172, 16357361, 16868315, 17495600, 17901542]; SLC25A20 [PMID 10479480, 10823827, 12856180, 15522816].
SLC27A5 catalyses a step that follows the step catalysed by SLC27A2 [PMID 6639941, 9784915, 10479480, 12856180, 15522816, 16357361 and 3 more]; SLC27A3 [PMID 9878842, 10479480, 12856180, 15522816]; SLC27A4 [PMID 9878842, 10479480, 12856180, 15522816]; SLC28A2 [PMID 10479480, 12856180, 12856181, 15522816]; SLC28A3 [PMID 10479480, 12856180, 12856181, 15522816]; SLC33A1 [PMID 16357361, 16868315, 17495600, 17901542]; SLC34A2 [PMID 8815811, 10479480, 12750889, 12759754, 12811560, 12856180 and 1 more]; SLC34A3 [PMID 8815811, 10479480, 12750889, 12759754, 12811560, 12856180 and 1 more]; SLC38A1 [PMID 1348489, 1376926, 7534987, 8954799, 10391915, 10479480 and 12 more]; SLC38A2 [PMID 1348489, 7534987, 8954799, 10479480, 10747860, 10891391 and 10 more]; SLC38A3 [PMID 10479480, 10823827, 12845534, 12856180, 15522816, 18195088]; SLC38A4 [PMID 1348489, 1376926, 7534987, 8954799, 10391915, 10479480 and 12 more]; SLC38A5 [PMID 10479480, 10823827, 12845534, 12856180, 15522816, 18195088]; SLC3A1 [PMID 10479480, 12856180, 14770310, 15522816]; SLC3A2 [PMID 1348489, 1376926, 7534987, 8954799, 10391915, 10479480 and 12 more]; SLC4A10 [PMID 10479480, 12856180, 14722772, 15522816]; SLC4A7 [PMID 10479480, 10993873, 11875267, 12856180, 14722772, 15522816]; SLC4A8 [PMID 10479480, 12856180, 14722772, 15522816]; SLC5A1 [PMID 1372904, 2490366, 7537337, 7789985, 8063771, 8559252 and 13 more]; SLC5A10 [PMID 1372904, 1415574, 7537337, 7789985, 8282810, 10479480 and 6 more]; SLC5A11 [PMID 1372904, 7537337, 7789985, 10479480, 12039040, 12133831 and 4 more]; SLC5A12 [PMID 1372904, 1415574, 7537337, 7789985, 8282810, 10479480 and 6 more]; SLC5A2 [PMID 1372904, 1415574, 7537337, 7789985, 8282810, 10479480 and 6 more]; SLC5A3 [PMID 1372904, 1415574, 2490366, 7537337, 7789985, 8063771 and 17 more]; SLC5A5 [PMID 1372904, 2490366, 7537337, 7789985, 8063771, 8559252 and 11 more].
SLC27A5 catalyses a step that follows the step catalysed by SLC5A7 [PMID 10479480, 11027560, 11068039, 12675135, 12856180, 15522816]; SLC5A9 [PMID 1372904, 1415574, 7537337, 7789985, 8282810, 10479480 and 7 more]; SLC6A1 [PMID 10479480, 12719981, 12856180, 15522816]; SLC6A11 [PMID 10479480, 12719981, 12856180, 15522816]; SLC6A12 [PMID 10479480, 12719981, 12856180, 15522816]; SLC6A13 [PMID 10479480, 12719981, 12856180, 15522816]; SLC6A14 [PMID 1348489, 1376926, 7534987, 8954799, 10391915, 10479480 and 15 more]; SLC6A2 [PMID 10479480, 12719981, 12856180, 15522816]; SLC6A20 [PMID 10479480, 12856180, 15522816, 15632147, 18195088, 18400692 and 2 more]; SLC6A3 [PMID 10479480, 12719981, 12856180, 15522816]; SLC6A4 [PMID 10479480, 12719981, 12856180, 15522816]; SLC6A5 [PMID 10479480, 12719981, 12856180, 15522816]; SLC6A6 [PMID 1324004, 2206910, 8010975, 10479480, 12719981, 12856180 and 5 more]; SLC6A7 [PMID 10479480, 12719981, 12856180, 15522816]; SLC6A8 [PMID 10479480, 12719981, 12856180, 15522816]; SLC7A1 [PMID 1348489, 1376926, 7534987, 8954799, 10391915, 10479480 and 12 more]; SLC7A2 [PMID 1348489, 1376926, 7534987, 8954799, 10391915, 10479480 and 12 more]; SLC7A3 [PMID 1348489, 1376926, 7534987, 8954799, 10391915, 10479480 and 12 more]; SLC7A5 [PMID 10479480, 12856180, 14770309, 14770310, 15522816]; SLC7A6 [PMID 10479480, 11546643, 12856180, 14770309, 14770310, 15522816 and 1 more]; SLC7A7 [PMID 10479480, 11546643, 12856180, 14770310, 15522816, 18195088]; SLC7A9 [PMID 10479480, 12811560, 12856180, 15522816]; SLC8A2 [PMID 2484986, 10479480, 12406570, 12856180, 15522816]; SLC9A1 [PMID 2536298, 2581505, 7631746, 7759094, 8199403, 8595899 and 6 more]; SLC9A2 [PMID 2536298, 2581505, 7631746, 7759094, 8199403, 8595899 and 6 more].
SLC27A5 catalyses a step that follows the step catalysed by SLC9A3 [PMID 2536298, 2581505, 7631746, 7759094, 8199403, 8595899 and 6 more]; SLC9A4 [PMID 2536298, 2581505, 7631746, 7759094, 8199403, 8595899 and 6 more]; SLC9A7 [PMID 10479480, 11279194, 12856180, 15522816, 15522866]; SLC9A8 [PMID 10479480, 11279194, 12856180, 15522816, 15522866]; SOAT1 [PMID 6639941, 8049197, 8407899, 9020103, 9756920, 9857049 and 12 more]; SOAT2 [PMID 8049197, 8407899, 9756920, 10438503, 10479480, 10749848 and 8 more]; SPTLC1 [PMID 9363775, 10479480, 10722674, 10749848, 11980911, 16357361 and 14 more]; SPTLC2 [PMID 9363775, 10479480, 10722674, 10749848, 11980911, 16357361 and 14 more].
SLC27A5 catalyses a step that precedes the step catalysed by AACS [PMID 12623130, 16357361, 16868315, 17495600, 17901542]; ABCD1 [PMID 16357361, 16868315, 17495600, 17901542, 18854420]; ABCD2 [PMID 16357361, 16868315, 17495600, 17901542, 18854420]; ACAA1 [PMID 6639941, 8584017]; ACAA2 [PMID 6639941, 8584017]; ACAT1 [PMID 6639941, 8584017]; ACAT2 [PMID 6639941, 8584017]; ACOT6 [PMID 9153233, 10092594, 10479480, 10578051, 12856180, 15522816 and 2 more]; ACSL1 [PMID 6639941, 9784915, 10479480, 12856180, 15292367, 15522816 and 4 more]; ACSL3 [PMID 6639941, 9784915, 10479480, 12856180, 15292367, 15522816 and 4 more]; ACSL4 [PMID 6639941, 9784915, 10479480, 12856180, 15292367, 15522816 and 4 more]; ACSL5 [PMID 6639941, 9784915, 10479480, 15060085]; AK1 [PMID 16357361, 16868315, 17495600, 17901542]; AK5 [PMID 9434148, 10215863, 16357361, 16868315, 17495600, 17901542]; AK7 [PMID 16357361, 16868315, 17495600, 17901542]; ALDH1A3 [PMID 11579996, 11946484, 16357361, 16868315, 17495600, 17901542]; ALDH3A1 [PMID 11579996, 11946484, 16357361, 16868315, 17495600, 17901542]; ALDH3B1 [PMID 11579996, 11946484, 16357361, 16868315, 17495600, 17901542]; ALDH3B2 [PMID 11579996, 11946484, 16357361, 16868315, 17495600, 17901542]; ALOX12 [PMID 2217179, 2377602, 10479480, 12856180, 15522816]; ALOX12B [PMID 9618483, 10479480, 12856180, 15522816]; ALOX15 [PMID 10479480, 11839751, 12856180, 15522816]; ALOX15B [PMID 10479480, 11839751, 12856180, 15522816]; ALOX5 [PMID 2829172, 10479480, 12856180, 15522816]; AMPD1 [PMID 1400401, 1429593, 2345176, 9857047, 10479480, 10749848 and 5 more].
SLC27A5 catalyses a step that precedes the step catalysed by AMPD2 [PMID 1400401, 1429593, 2345176, 7646062, 9857047, 10479480 and 7 more]; AMPD3 [PMID 1400401, 1429593, 2345176, 9857047, 10479480, 10749848 and 5 more]; AMT [PMID 10676873, 15355973]; ATP1A1 [PMID 8833915, 9159180, 10456317, 10479480, 12856180, 15522816]; ATP1A2 [PMID 8833915, 9159180, 10456317, 10479480, 12856180, 15522816]; ATP1A3 [PMID 8833915, 9159180, 10456317, 10479480, 12856180, 15522816]; ATP1A4 [PMID 8833915, 9159180, 10456317, 10479480, 12856180, 15522816]; ATP1B1 [PMID 8833915, 9159180, 10456317, 10479480, 12856180, 15522816]; ATP1B2 [PMID 8833915, 9159180, 10456317, 10479480, 12856180, 15522816]; ATP1B3 [PMID 8833915, 9159180, 10456317, 10479480, 12856180, 15522816]; ATP1B4 [PMID 8833915, 9159180, 10456317, 10479480, 12856180, 15522816]; BAAT [PMID 2037576, 8034703, 9153233, 10092594, 10479480, 10578051 and 12 more]; CFAP410 [PMID 1735445, 1988962, 2355017, 6361812, 6639941, 7892212]; CLTRN [PMID 10479480, 12856180, 15522816, 15632147, 18195088, 18400692 and 2 more]; CPT1A [PMID 16357361, 16868315, 17495600, 17901542]; CPT1B [PMID 16357361, 16868315, 17495600, 17901542]; CPT1C [PMID 16357361, 16868315, 17495600, 17901542]; CPT2 [PMID 16357361, 16868315, 17495600, 17901542]; CRAT [PMID 3759988, 6639941, 11257506]; DLD [PMID 10676873, 15355973]; FASN [PMID 9759482, 14598172, 16357361, 16868315, 17495600, 17901542 and 1 more]; GCSH [PMID 10676873, 15355973]; GLDC [PMID 10676873, 15355973]; GPD2 [PMID 1924964, 2009071, 2884217, 7341659, 10843999, 16357361 and 3 more]; HADHB [PMID 6639941, 8584017].
SLC27A5 catalyses a step that precedes the step catalysed by IDH1 [PMID 1735445, 1988962, 2355017, 6361812, 6639941, 7892212]; IDH2 [PMID 1735445, 1988962, 2355017, 6361812, 6639941, 7892212]; LEFTY1 [PMID 438652, 6173037, 10749848, 10884298, 15026425, 16357361 and 3 more]; MARK1 [PMID 1735445, 1988962, 2355017, 6361812, 6639941, 7892212]; MYO5B [PMID 6639941, 8584017]; NME1 [PMID 1735445, 1988962, 2355017, 6361812, 6639941, 7892212]; NME1-NME2 [PMID 1735445, 1988962, 2355017, 6361812, 6639941, 7892212]; NME2 [PMID 1735445, 1988962, 2355017, 6361812, 6639941, 7892212]; NME3 [PMID 1735445, 1988962, 2355017, 6361812, 6639941, 7892212]; NME4 [PMID 1735445, 1988962, 2355017, 6361812, 6639941, 7892212]; NME5 [PMID 1735445, 1988962, 2355017, 6361812, 6639941, 7892212]; NME6 [PMID 1735445, 1988962, 2355017, 6361812, 6639941, 7892212]; NME7 [PMID 1735445, 1988962, 2355017, 6361812, 6639941, 7892212]; NT5C2 [PMID 11133996, 16357361, 16868315, 17495600, 17901542]; OXSM [PMID 9759482, 14598172, 16357361, 16868315, 17495600, 17901542 and 1 more]; PFKL [PMID 1735445, 1988962, 2355017, 6361812, 6639941, 7892212]; PFKM [PMID 1735445, 1988962, 2355017, 6361812, 6639941, 7892212]; PFKP [PMID 1735445, 1988962, 2355017, 6361812, 6639941, 7892212]; PKLR [PMID 1735445, 1988962, 2355017, 6361812, 6639941, 7892212]; PKM [PMID 1735445, 1988962, 2355017, 6361812, 6639941, 7892212]; PPCDC [PMID 438652, 6173037, 6639941, 10749848, 10884298, 15026425]; PRPS1 [PMID 16357361, 16868315, 17495600, 17901542]; PRPS2 [PMID 16357361, 16868315, 17495600, 17901542]; PTGS1 [PMID 1907252, 10479480, 12856180, 14511332, 15522816]; PTGS2 [PMID 1907252, 10479480, 12856180, 14511332, 15522816].
SLC27A5 catalyses a step that precedes the step catalysed by PYCR1 [PMID 438652, 6173037, 10749848, 10884298, 15026425, 16357361 and 3 more]; PYCR2 [PMID 438652, 6173037, 10749848, 10884298, 15026425, 16357361 and 3 more]; PYCR3 [PMID 438652, 6173037, 10749848, 10884298, 15026425, 16357361 and 3 more]; RRM1 [PMID 1324004, 2206910, 10479480, 12719981, 12856180, 14722772 and 5 more]; RRM2 [PMID 1324004, 2206910, 10479480, 12719981, 12856180, 14722772 and 5 more]; RRM2B [PMID 1324004, 2206910, 10479480, 12719981, 12856180, 14722772 and 5 more]; SCD [PMID 8076640, 9620315, 10676873]; SCD5 [PMID 8076640, 9620315, 10676873]; SLC10A2 [PMID 6469982, 7592981, 8132774, 9109432, 10479480, 12851823 and 3 more]; SLC12A1 [PMID 7629105, 8640224, 10479480, 10617769, 12657561, 12739168 and 2 more]; SLC12A3 [PMID 8528245, 8670281, 8812482, 10479480, 12739168, 12856180 and 1 more]; SLC13A1 [PMID 10479480, 10811962, 11161786, 12856180, 15522816]; SLC13A2 [PMID 8946005, 8967342, 10479480, 12177002, 12445824, 12856180 and 1 more]; SLC13A3 [PMID 10099705, 10479480, 10794676, 12856180, 15522816]; SLC13A4 [PMID 10479480, 10535998, 12856180, 15522816, 15607730]; SLC13A5 [PMID 8946005, 8967342, 10479480, 12177002, 12445824, 12856180 and 1 more]; SLC17A1 [PMID 8815811, 10479480, 12750889, 12759754, 12811560, 12856180 and 1 more]; SLC17A2 [PMID 8815811, 10479480, 12750889, 12759754, 12811560, 12856180 and 1 more]; SLC17A3 [PMID 8815811, 10479480, 12750889, 12759754, 12811560, 12856180 and 1 more]; SLC17A4 [PMID 8815811, 10479480, 12750889, 12759754, 12811560, 12856180 and 1 more]; SLC1A1 [PMID 10479480, 12856180, 14530974, 15522816]; SLC1A2 [PMID 10479480, 12856180, 14530974, 15522816]; SLC1A4 [PMID 10479480, 11824937, 12856180, 14502423, 14530974, 15522816]; SLC1A5 [PMID 10479480, 12856180, 14530974, 15522816]; SLC1A6 [PMID 10479480, 12856180, 14530974, 15522816].
SLC27A5 catalyses a step that precedes the step catalysed by SLC1A7 [PMID 10479480, 12856180, 14530974, 15522816]; SLC20A1 [PMID 8815811, 10479480, 12750889, 12759754, 12811560, 12856180 and 1 more]; SLC22A5 [PMID 10479480, 10747860, 10891391, 10930503, 11133652, 11325958 and 4 more]; SLC23A1 [PMID 10471399, 10479480, 10556483, 10556521, 10631088, 11396616 and 5 more]; SLC24A2 [PMID 9478004, 10479480, 10484410, 10662833, 11294880, 12379639 and 3 more]; SLC24A3 [PMID 9478004, 10479480, 10484410, 10662833, 11294880, 12379639 and 3 more]; SLC25A20 [PMID 10479480, 10823827, 12856180, 15522816]; SLC27A2 [PMID 6639941, 9784915, 10479480, 12856180, 15522816, 16357361 and 3 more]; SLC27A3 [PMID 9878842, 10479480, 12856180, 15522816]; SLC27A4 [PMID 9878842, 10479480, 12856180, 15522816]; SLC28A2 [PMID 10479480, 12856180, 12856181, 15522816]; SLC28A3 [PMID 10479480, 12856180, 12856181, 15522816]; SLC34A2 [PMID 8815811, 10479480, 12750889, 12759754, 12811560, 12856180 and 1 more]; SLC34A3 [PMID 8815811, 10479480, 12750889, 12759754, 12811560, 12856180 and 1 more]; SLC38A1 [PMID 1348489, 1376926, 7534987, 8954799, 10391915, 10479480 and 12 more]; SLC38A2 [PMID 1348489, 7534987, 8954799, 10479480, 10747860, 10891391 and 10 more]; SLC38A3 [PMID 10479480, 10823827, 12845534, 12856180, 15522816, 18195088]; SLC38A4 [PMID 1348489, 1376926, 7534987, 8954799, 10391915, 10479480 and 12 more]; SLC38A5 [PMID 10479480, 10823827, 12845534, 12856180, 15522816, 18195088]; SLC3A1 [PMID 10479480, 12856180, 14770310, 15522816]; SLC3A2 [PMID 1348489, 1376926, 7534987, 8954799, 10391915, 10479480 and 12 more]; SLC4A10 [PMID 10479480, 12856180, 14722772, 15522816]; SLC4A7 [PMID 10479480, 10993873, 11875267, 12856180, 14722772, 15522816]; SLC4A8 [PMID 10479480, 12856180, 14722772, 15522816]; SLC5A1 [PMID 1372904, 2490366, 7537337, 7789985, 8063771, 8559252 and 13 more].
SLC27A5 catalyses a step that precedes the step catalysed by SLC5A10 [PMID 1372904, 1415574, 7537337, 7789985, 8282810, 10479480 and 6 more]; SLC5A11 [PMID 1372904, 7537337, 7789985, 10479480, 12039040, 12133831 and 4 more]; SLC5A12 [PMID 1372904, 1415574, 7537337, 7789985, 8282810, 10479480 and 6 more]; SLC5A2 [PMID 1372904, 1415574, 7537337, 7789985, 8282810, 10479480 and 6 more]; SLC5A3 [PMID 1372904, 1415574, 2490366, 7537337, 7789985, 8063771 and 17 more]; SLC5A5 [PMID 1372904, 2490366, 7537337, 7789985, 8063771, 8559252 and 11 more]; SLC5A7 [PMID 10479480, 11027560, 11068039, 12675135, 12856180, 15522816]; SLC5A9 [PMID 1372904, 1415574, 7537337, 7789985, 8282810, 10479480 and 7 more]; SLC6A1 [PMID 10479480, 12719981, 12856180, 15522816]; SLC6A11 [PMID 10479480, 12719981, 12856180, 15522816]; SLC6A12 [PMID 10479480, 12719981, 12856180, 15522816]; SLC6A13 [PMID 10479480, 12719981, 12856180, 15522816]; SLC6A14 [PMID 1348489, 1376926, 7534987, 8954799, 10391915, 10479480 and 15 more]; SLC6A2 [PMID 10479480, 12719981, 12856180, 15522816]; SLC6A20 [PMID 10479480, 12856180, 15522816, 15632147, 18195088, 18400692 and 2 more]; SLC6A3 [PMID 10479480, 12719981, 12856180, 15522816]; SLC6A4 [PMID 10479480, 12719981, 12856180, 15522816]; SLC6A5 [PMID 10479480, 12719981, 12856180, 15522816]; SLC6A6 [PMID 1324004, 2206910, 8010975, 10479480, 12719981, 12856180 and 5 more]; SLC6A7 [PMID 10479480, 12719981, 12856180, 15522816]; SLC6A8 [PMID 10479480, 12719981, 12856180, 15522816]; SLC7A1 [PMID 1348489, 1376926, 7534987, 8954799, 10391915, 10479480 and 12 more]; SLC7A2 [PMID 1348489, 1376926, 7534987, 8954799, 10391915, 10479480 and 12 more]; SLC7A3 [PMID 1348489, 1376926, 7534987, 8954799, 10391915, 10479480 and 12 more]; SLC7A5 [PMID 10479480, 12856180, 14770309, 14770310, 15522816].
SLC27A5 catalyses a step that precedes the step catalysed by SLC7A6 [PMID 10479480, 11546643, 12856180, 14770309, 14770310, 15522816 and 1 more]; SLC7A7 [PMID 10479480, 11546643, 12856180, 14770310, 15522816, 18195088]; SLC7A9 [PMID 10479480, 12811560, 12856180, 15522816]; SLC8A2 [PMID 2484986, 10479480, 12406570, 12856180, 15522816]; SLC9A1 [PMID 2536298, 2581505, 7631746, 7759094, 8199403, 8595899 and 6 more]; SLC9A2 [PMID 2536298, 2581505, 7631746, 7759094, 8199403, 8595899 and 6 more]; SLC9A3 [PMID 2536298, 2581505, 7631746, 7759094, 8199403, 8595899 and 6 more]; SLC9A4 [PMID 2536298, 2581505, 7631746, 7759094, 8199403, 8595899 and 6 more]; SLC9A7 [PMID 10479480, 11279194, 12856180, 15522816, 15522866]; SLC9A8 [PMID 10479480, 11279194, 12856180, 15522816, 15522866].
SLC27A5 controls consumption of 3-carboxy-1-hydroxypropylthiamine diphosphate [PMID 10676873]; S(8)-succinyldihydrolipoamide [PMID 10676873]; adenosine 5'-monophosphate [PMID 6639941]; coenzyme A(4-) [PMID 6639941, 10479480, 10749848, 11980911, 16357361, 16868315 and 2 more]; deoxycholate [PMID 6639941]; deoxycholoyl-CoA(4-) [PMID 6639941]; lipoamide [PMID 10676873]; thiamine(1+) diphosphate(1-) [PMID 10676873]; trans-vaccenate(1-) [PMID 16357361, 16868315, 17495600, 17901542].
SLC27A5 controls production of 3-carboxy-1-hydroxypropylthiamine diphosphate [PMID 10676873]; S(8)-succinyldihydrolipoamide [PMID 10676873]; adenosine 5'-monophosphate [PMID 6639941, 16357361, 16868315, 17495600, 17901542]; coenzyme A(4-) [PMID 6639941]; deoxycholate [PMID 6639941]; deoxycholoyl-CoA(4-) [PMID 6639941]; lipoamide [PMID 10676873]; thiamine(1+) diphosphate(1-) [PMID 10676873].
SLC27A5 controls transport of the chemical (15Z)-tetracosenoate [PMID 10479480, 12856180, 15522816]; Sodium [PMID 10479480, 12856180, 15522816]; all-cis-docosa-7,10,13,16-tetraenoic acid [PMID 10479480, 12856180, 15522816]; arachidonate [PMID 10479480, 12856180, 15522816]; docosahexaenoic acid [PMID 10479480, 12856180, 15522816]; icosanoate [PMID 10479480, 12856180, 15522816]; tetracosanoate [PMID 10479480, 12856180, 15522816].